Heme A biosynthesis in Oceanobacillus iheyensis (strain DSM 14371 / CIP 107618 / JCM 11309 / KCTC 3954 / HTE831)

Class: Porphyrin-containing compound metabolism

Sub-pathway: heme A from heme O
Step 1 of 1: Heme A synthase, gene ctaA (OB1435), UniProt Q8ER78, EC 1.17.99.9
  Fe(II)-heme o + 2 A + H2O => Fe(II)-heme a + 2 AH2 [RHEA:63388]
  Cofactors: heme b
  Location: Cell membrane; Multi-pass membrane protein
  Function: Catalyzes the conversion of heme O to heme A by two successive hydroxylations of the methyl group at C8. The first hydroxylation forms heme I, the second hydroxylation results in an unstable dihydroxymethyl group, which spontaneously dehydrates, resulting in the formyl group of heme A.
  Evidence for the pathway: by sequence model
